Caption: Schematic illustration of bacterial nitrogen metabolism. The main nitrogen sources, their uptake, and assimilation routes are depicted, as well as representative example of proteins involved in these processes. Enzyme systems for ammonia assimilation are shown in detail. GS: glutamine synthetase; GOGAT: glutamine-2-oxoglutarate-aminotransferase; GDH: glutamate dehydrogenase. Red arrows: GS/GOGAT pathway; light gray arrow: GDH pathway; black arrows: other metabolic routes; dark gray cylinders: transporters [,,].
Paper: Polyamine and Ethanolamine Metabolism in Bacteria as an Important Component of Nitrogen Assimilation for Survival and Pathogenicity. Sergii Krysenko, et al. Med Sci (Basel). 2022 Sep;10(3):40. PMC9397018, F1
Pathway figure: Polyamine and Ethanolamine Metabolism in Bacteria as an Important Component of Nitrogen Assimilation for Survival and Pathogenicity
